EC 4.1.2.25: dihydroneopterin aldolase

Reaction catalysed:
- 7,8-dihydroneopterin = 6-hydroxymethyl-7,8-dihydropterin + glycolaldehyde
Other names: 2-amino-4-hydroxy-6-(D-erythro-1,2,3-trihydroxypropyl)-7,8-dihydropteridine glycolaldehyde-lyase; 7,8-dihydroneopterin aldolase
Comments:
- The enzyme participates in folate (in bacteria, plants and fungi) and methanopterin (in archaea) biosynthesis.
- The enzymes from the bacterium Escherichia coli and the plant Arabidopsis thaliana also catalyze the epimerisation of the 2' hydroxy-group (EC 5.1.99.8).
- The enzyme from the bacterium Mycobacterium tuberculosis is trifunctional and also catalyzes EC 5.1.99.8 and EC 1.13.11.81.
- The enzyme from the yeast Saccharomyces cerevisiae also catalyzes the two subsequent steps in the folate biosynthesis pathway - EC 2.7.6.3 and EC 2.5.1.15.
Class: Lyases (EC 4.-.-.-) > Carbon-carbon lyases (EC 4.1.-.-) > Aldehyde-lyases (EC 4.1.2.-)
Rhea reactions: 7,8-dihydroneopterin = 6-hydroxymethyl-7,8-dihydropterin + glycolaldehyde (RHEA:10540)
Cofactors recorded on its proteins: Mg(2+) (4)
Pathways recorded on its proteins:
- Cofactor biosynthesis; tetrahydrofolate biosynthesis; 2-amino-4-hydroxy-6-hydroxymethyl-7,8-dihydropteridine diphosphate from 7,8-dihydroneopterin triphosphate (46)
- Cofactor biosynthesis; tetrahydrofolate biosynthesis; 7,8-dihydrofolate from 2-amino-4-hydroxy-6-hydroxymethyl-7,8-dihydropteridine diphosphate and 4-aminobenzoate (4)
- Cofactor biosynthesis; 5,6,7,8-tetrahydromethanopterin biosynthesis (2)

Swiss-Prot proteins (43 in 41 organisms):
- Arabidopsis thaliana (Mouse-ear cress): FOLB1 (Q9SF23), FOLB2 (Q9FM54), FOLB3 (Q6GKX5)
- Bacillus subtilis (strain 168): folB (P28823)
- Chlamydia muridarum (strain MoPn / Nigg): folB (Q9PJC6)
- Chlamydia pneumoniae (Chlamydophila pneumoniae): folB (Q9Z7E9)
- Chlamydia trachomatis serovar D (strain ATCC VR-885 / DSM 19411 / UW-3/Cx): folB (O84620)
- Dictyostelium discoideum (Social amoeba): fol1 (Q54YD9)
- Escherichia coli (strain K12): folB (P0AC16)
- Escherichia coli O6:H1 (strain CFT073 / ATCC 700928 / UPEC): folB (P0AC17)
- Haemophilus influenzae (strain ATCC 51907 / DSM 11121 / KW20 / Rd): folB (P46362)
- Methanocaldococcus jannaschii (strain ATCC 43067 / DSM 2661 / JAL-1 / JCM 10045 / NBRC 100440) (Methanococcus jannaschii): mptD (Q57851)
- Methanopyrus kandleri (strain AV19 / DSM 6324 / JCM 9639 / NBRC 100938): mptD (Q8TX89)
- Methylorubrum extorquens (strain ATCC 14718 / DSM 1338 / JCM 2805 / NCIMB 9133 / AM1) (Methylobacterium extorquens): folB (P71513)
- Mycobacterium bovis (strain ATCC BAA-935 / AF2122/97): folB (P0A581)
- Mycobacterium leprae (strain TN): folB (O69529)
- Mycobacterium tuberculosis (strain ATCC 25618 / H37Rv): folB (P9WNC5)
- Mycobacterium tuberculosis (strain CDC 1551 / Oshkosh): folB (P9WNC4)
- Picrophilus torridus (strain ATCC 700027 / DSM 9790 / JCM 10055 / NBRC 100828 / KAW 2/3): mptD (Q6L2J9)
- Pneumocystis carinii: fol1 (P29251)
- Saccharomyces cerevisiae (strain ATCC 204508 / S288c) (Baker's yeast): FOL1 (P53848)
- Schizosaccharomyces pombe (strain 972 / ATCC 24843) (Fission yeast): fol1 (Q4LB35)
- Shigella flexneri: folB (P0AC18)
- Staphylococcus aureus: folB (P56740)
- Staphylococcus aureus (strain COL): folB (Q5HIG0)
- Staphylococcus aureus (strain MRSA252): folB (Q6GJF6)
- Staphylococcus aureus (strain MSSA476): folB (Q6GBX3)
- Staphylococcus aureus (strain MW2): folB (P64147)
- Staphylococcus aureus (strain Mu50 / ATCC 700699): folB (P64145)
- Staphylococcus aureus (strain N315): folB (P64146)
- Staphylococcus epidermidis (strain ATCC 12228 / FDA PCI 1200): folB (Q8CMT8)
- Staphylococcus epidermidis (strain ATCC 35984 / DSM 28319 / BCRC 17069 / CCUG 31568 / BM 3577 / RP62A): folB (Q5HRN9)
- Staphylococcus haemolyticus: folB (Q59920)
- Streptococcus pneumoniae (strain ATCC BAA-255 / R6): sulD (P59657)
- Streptococcus pneumoniae serotype 4 (strain ATCC BAA-334 / TIGR4): sulD (P22291)
- Streptococcus pyogenes: folB (P0C0G4)
- Streptococcus pyogenes serotype M1: folB (P0C0G5)
- Streptococcus pyogenes serotype M18 (strain MGAS8232): folB (P0A3E2)
- Streptococcus pyogenes serotype M3 (strain ATCC BAA-595 / MGAS315): folB (P0DB12)
- Streptococcus pyogenes serotype M3 (strain SSI-1): folB (P0DB13)
- Streptococcus pyogenes serotype M6 (strain ATCC BAA-946 / MGAS10394): folB (Q5XCA7)
- Streptomyces coelicolor (strain ATCC BAA-471 / A3(2) / M145): folB (Q9X8I0)
- Synechocystis sp. (strain ATCC 27184 / PCC 6803 / Kazusa): folB (P74342)
